Reaction catalysed:
- a cyclic alcohol + a quinone = a cyclic ketone + a quinol

This is EC 1.1.5.7, cyclic alcohol dehydrogenase (quinone).
Other names: cyclic alcohol dehydrogenase; MCAD
Class: Oxidoreductases (EC 1.-.-.-) > Acting on the CH-OH group of donors (EC 1.1.-.-) > With a quinone or similar compound as acceptor (EC 1.1.5.-)
Comments:
- This enzyme oxidizes a wide variety of cyclic alcohols.
- Some minor enzyme activity is found with aliphatic secondary alcohols and sugar alcohols, but not primary alcohols.
- The enzyme is unable to catalyze the reverse reaction of cyclic ketones or aldehydes to cyclic alcohols.
- This enzyme differs from EC 1.1.5.5, which shows activity with ethanol.
